A tailoring enzyme of natural product biosynthesis.

Transfer of L-digitoxose to the aglycone of jadomycin B.

Reaction 1: glycosylation. Transfer of L-digitoxose to the aglycone of jadomycin B from an NDP-L-digitoxose.
  CC[C@H](C)[C@H]1C(=O)O[C@H]2c3cc(C)cc(O)c3C3=C(C(=O)c4c(O)cccc4C3=O)N12 => CC[C@H](C)[C@H]1C(=O)O[C@H]2c3cc(C)cc(O)c3C3=C(C(=O)c4c(O[C@H]5C[C@@H](O)[C@@H](O)[C@H](C)O5)cccc4C3=O)N12
  reaction SMARTS: [#6:1]1:[#6:2]:[#6:3](-[#8:31]):[#6:4]2-[#6:7](=[#8:27])-[#6:8]3-[#7:11]4-[#6@@:21](\[#6@@:23](/[#6:29])-[#6:28]-[#6:30])-[#6:20](=[#8:22])-[#8:19]\[#6@:12]-4-[#6:13]4:[#6:15]:[#6:16](-[#6:24]):[#6:17]:[#6:18](-[#8:25]):[#6:14]:4-[#6:9]=3-[#6:10](=[#8:26])-[#6:5]:2:[#6:6]:1>>[#6:1]1:[#6:2]:[#6:3](-[#8:31]/[#6@@]2-[#8]-[#6@@](\[#6])-[#6@](/[#8])-[#6@](/[#8])-[#6]-2):[#6:4]2-[#6:7](=[#8:27])-[#6:8]3-[#7:11]4-[#6@@:21](\[#6@@:23](/[#6:29])-[#6:28]-[#6:30])-[#6:20](=[#8:22])-[#8:19]\[#6@:12]-4-[#6:13]4:[#6:15]:[#6:16](-[#6:24]):[#6:17]:[#6:18](-[#8:25]):[#6:14]:4-[#6:9]=3-[#6:10](=[#8:26])-[#6:5]:2:[#6:6]:1
  evidence: Inference from genomic data and chemical structure, Knock-out studies; doi:10.1099/00221287-148-4-1091, doi:10.1007/s00253-017-8256-y

References: doi:10.1099/00221287-148-4-1091, doi:10.1007/s00253-017-8256-y

The enzyme is JadS, O-Glycosyltransferase (MITE MITE0000291; uniprot Q939Q6, genpept AAL14252.1).